Tjp1: innate immunity interactions
Curated in InnateDB. Organism: Mus musculus.

- Cdh1 physically interacts with Tjp1 (physical interaction; Cdh1 dna). anti tag coimmunoprecipitation, fibroblast, connective tissue, PMID 9214391
- Ctnna1 physically interacts with Tjp1 (physical interaction). anti tag coimmunoprecipitation, fibroblast, connective tissue, PMID 9214391; gst pull down, epithelial cell, ovary, PMID 9214391; affinity chromatography technology, PMID 10026224
- Cttn interacts with Tjp1 (physical association). coimmunoprecipitation, PMID 9792678
- Eed interacts with Tjp1 (physical association). coimmunoprecipitation, stem cell, embryo, PMID 24457600; affinity chromatography technology, PMID 24457600
- Tjp1 physically interacts with Ctnnb1 (physical interaction). anti tag coimmunoprecipitation, fibroblast, connective tissue, PMID 9214391